FOXJ1 Protein, Decreased
Key event 1911, AOP-Wiki

Level of organisation: Cellular
Cell type: multi-ciliated epithelial cell
Organ: lung epithelium
Component: object forkhead box protein J1 (PR:000007628), action decreased
Upstream events: Increase, Oxidative Stress
Downstream events: Motile Cilia Number/Length, Decreased
Taxa (evidence): Danio rerio (high), Xenopus laevis (high), Mus musculus (high), Homo sapiens (high)
Life stages: All life stages (high)
Sex: Mixed (high)

Part of:
- Oxidative Stress Leading to Decreased Lung Function via Decreased FOXJ1 (AOP 425, as key event)

How it works:
The epithelium of the respiratory tract has a powerful defense mechanism against air-borne pollutants due to the combined performance of mucus-producing goblet cells and ciliated cells that are covered with microtubule-based projections, the cilia. In response to various irritants and pathogens mucus is secreted by goblet cells, and cilia sweep mucus upward by coordinated beating motions thus clearing the airways from these substances. The ciliated airway epithelial cells are typically covered by hundreds of motile cilia. Cilia formation is initiated and coordinated by a distinct gene expression program, led by the transcription factor forkhead box J1 (FOXJ1) (Brody et al., 2000; Zhou and Roy, 2015). In addition to the respiratory tract, FOXJ1 is expressed also in the ciliated cells of the reproductive and central nervous systems (Blatt et al., 1999; Hackett et al., 1995; Lim et al., 1997).
The multiple motile cilia assembly factors MCIDAS and GMNC converge in positive regulation of FOXJ1 (Arbi et al., 2016; Berta et al., 2016; Stubbs et al., 2012), whereas NOTCH signaling, IL-13-or EGF (epidermal growth factor)-triggered signaling antagonize FOXJ1-driven multiciliogenesis (Gerovac and Fregien, 2016; Gerovac et al., 2014; Gomperts et al., 2007; Shaykhiev et al., 2013). Various other factors are involved in multiple motile cilia assembly, including MYB (acts early in multiciliogenesis downstream of MCIDAS), RFX3 (can act as a co-factor for FOXJ1), ULK4 (modulates the expression of FOXJ1), Wnt signaling, etc. (Choksi et al., 2014; Liu et al., 2016; Schmid et al., 2017; Tan et al., 2013). Most of these factors act upstream or parallel to FOXJ1. FOXJ1 appears to be the major factor in multiciliogenesis, whereby its activity is necessary and also sufficient for programming cells to assemble functional motile cilia (Vij et al., 2012).
FOXJ1 is a master regulator of motile ciliogenesis and is essential to program cells to grow motile cilia (Zhou and Roy, 2015). This key event represents the decrease in the levels or absence of FOXJ1 protein in cells of the respiratory tract. The decrease in FOXJ1 levels inhibits ciliogenesis in multiciliated cells of zebrafish and Xenopus (Stubbs et al., 2008). The knockdown of FOXJ1 results in almost complete absence of cilia in mouse epithelial cells (Brody et al., 2000; Chen J. et al., 1998). On the other hand, the overexpression of FOXJ1 rescues cigarette smoke-mediated suppression of cilia growth in human airway epithelium (Brekman et al., 2014).

How it is measured or detected:
FOXJ1 protein levels can be measured by Western blot analysis (Brekman et al., 2014; Didon et al., 2013a; Gomperts et al., 2007; Jacquet et al., 2009; Milara et al., 2012), immunofluorescence (Arbi et al., 2016; Gomperts et al., 2007; Valencia-Gattas et al., 2016) or immunohistochemistry (Abedalthagafi et al., 2016; Danielian et al., 2007; Gao et al., 2015). FOXJ1 protein amounts can be inferred from FOXJ1 mRNA levels that can be measured by real-time quantitative reverse transcription polymerase chain reaction (qRT-PCR) (Arbi et al., 2016; Brekman et al., 2014; Didon et al., 2013a; Jacquet et al., 2009; Milara et al., 2012; Stubbs et al., 2012), in situ hybridization (Hackett et al., 1995; Stubbs et al., 2012), and Northern blot analysis (Hackett et al., 1995). In addition, FOXJ1 protein activity can be inferred from FOXJ1 target gene expression levels or from reporter gene expression levels (e.g. luciferase assay) of genes harboring FOXJ1 transcription factor binding sites (Brekman et al., 2014; Lim et al., 1997).

Taxonomic applicability:
FOXJ1 is functionally conserved throughout diverse groups of metazoans including flatworm Schmidtea mediterranea, zebrafish Danio rerio, African clawed frog Xenopus laevis (Stubbs et al., 2008; Vij et al., 2012; Yu et al., 2008). Ectopic expression of FOXJ1 triggers ciliogenesis in zebrafish and frog (Stubbs et al., 2008; Yu et al., 2008). Overexpression of FOXJ1 transcription factor in the neural tube of a chick induces cilia formation (Cruz C. et al., 2010). There are multiple studies of FOXJ1 in mice and in human cells (Boon et al., 2014; Brekman et al., 2014; Brody et al., 2000; Chen et al., 1998; Choksi et al., 2014). Furthermore, the target genes of FOXJ1, for example RFX3, are regulated by FOXJ1 across different species (Alten et al., 2012; Didon et al., 2013a).
FOXJ1 function is important for all life stages from embryo through adulthood (Choksi et al., 2014; Stauber et al., 2017).
FOXJ1 is expressed in the airways of both males and females. In addition to respiratory tract and brain, FOXJ1 is functionally important also in male and female reproductive tissues (Hackett et al., 1995).

References:
Alten, L., Schuster-Gossler, K., Beckers, A., Groos, S., Ulmer, B., Hegermann, J., et al. (2012). Differential regulation of node formation, nodal ciliogenesis and cilia positioning by Noto and Foxj1. Development 139, 1276-1284.
Arbi, M., Pefani, D.E., Kyrousi, C., Lalioti, M.E., Kalogeropoulou, A., Papanastasiou, A.D., et al. (2016). GemC1 controls multiciliogenesis in the airway epithelium. EMBO Rep. 17, 400-413.
Azzam, E.I., Jay-Gerin, J.P. and Pain, D. (2012). Ionizing radiation-induced metabolic oxidative stress and prolonged cell injury. Cancer Lett. 327, 48-60.
Bernard, M.E., Kim, H., Rajagopalan, M.S., Stone, B., Salimi, U., Rwigema, J.C., et al. (2012). Repopulation of the irradiation damaged lung with bone marrow-derived cells. In Vivo. 26, 9-18.
Berta, T., Gabriele, P., Sandra, S.-B., Gabriel, G.-G., A, Y.S., Stephan-Otto, A.C., et al. (2016). GEMC1 is a critical regulator of multiciliated cell differentiation. EMBO J. 35, 942-960.
Blatt, E.N., Yan, X.H., Wuerffel, M.K., Hamilos, D.L. and Brody, S.L. (1999). Forkhead transcription factor HFH-4 expression is temporally related to ciliogenesis. Am. J. Respir. Cell Mol. Biol. 21, 168-176.
Boon, M., Wallmeier, J., Ma, L., Loges, N.T., Jaspers, M., Olbrich, H., et al. (2014). MCIDAS mutations result in a mucociliary clearance disorder with reduced generation of multiple motile cilia. Nat. Commun. 5, 4418.
Brekman, A., Walters, M.S., Tilley, A.E. and Crystal, R.G. (2014). FOXJ1 prevents cilia growth inhibition by cigarette smoke in human airway epithelium in vitro. Am. J. Respir. Cell Mol. Biol. 51, 688-700.
Brody, S.L., Yan, X.H., Wuerffel, M.K., Song, S.K. and Shapiro, S.D. (2000). Ciliogenesis and left-right axis defects in forkhead factor HFH-4-null mice. Am. J. Respir. Cell Mol. Biol. 23, 45-51.
Chen, J., Knowles, H.J., Hebert, J.L. and Hackett, B.P. (1998). Mutation of the mouse hepatocyte nuclear factor/forkhead homologue 4 gene results in an absence of cilia and random left-right asymmetry. J. Clin. Invest. 102, 1077-1082.
Choksi, S.P., Lauter, G., Swoboda, P. and Roy, S. (2014). Switching on cilia: transcriptional networks regulating ciliogenesis. Development 141, 1427-1441.
Cruz, C., Ribes, V., Kutejova, E., Cayuso, J., Lawson, V., Norris, D., et al. (2010). Foxj1 regulates floor plate cilia architecture and modifies the response of cells to sonic hedgehog signalling. Development 137, 4271-4282.
Didon, L., Zwick, R.K., Chao, I.W., Walters, M.S., Wang, R., Hackett, N.R., et al. (2013). RFX3 Modulation of FOXJ1 regulation of cilia genes in the human airway epithelium. Respir. Res. 14, 70-70.
Gerovac, B.J. and Fregien, N.L. (2016). IL-13 inhibits multicilin expression and ciliogenesis via janus kinase/signal transducer and activator of transcription independently of Notch cleavage. Am. J. Respir. Cell Mol. Biol. 54, 554-561.
Gerovac, B.J., Valencia, M., Baumlin, N., Salathe, M., Conner, G.E. and Fregien, N.L. (2014). Submersion and hypoxia inhibit ciliated cell differentiation in a notch-dependent manner. Am. J. Respir. Cell Mol. Biol. 51(4), 516-525.
Gomperts, B.N., Gong-Cooper, X. and Hackett, B.P. (2004). Foxj1 regulates basal body anchoring to the cytoskeleton of ciliated pulmonary epithelial cells. J. Cell Sci. 117, 1329-1337.
Gomperts, B.N., Kim, L.J., Flaherty, S.A. and Hackett, B.P. (2007). IL-13 Regulates Cilia Loss and foxj1 Expression in Human Airway Epithelium. Am. J. Respir. Cell Mol. Biol. 37, 339-346.
Hackett, B.P., Brody, S.L., Liang, M., Zeitz, I.D., Bruns, L.A. and Gitlin, J.D. (1995). Primary structure of hepatocyte nuclear factor/forkhead homologue 4 and characterization of gene expression in the developing respiratory and reproductive epithelium. Proc. Natl. Acad. Sci. U. S. A. 92, 4249-4253.
Ishikawa, S. and Ito, S. (2017). Repeated whole cigarette smoke exposure alters cell differentiation and augments secretion of inflammatory mediators in air-liquid interface three-dimensional co-culture model of human bronchial tissue. Toxicol. in Vitro 38, 170-178.
Koc, M., Taysi, S., Buyukokuroglu, M.E. and Bakan, N. (2003). Melatonin protects rat liver against irradiation-induced oxidative injury. J. Radiat. Res. 44, 211-215.
Lim, L., Zhou, H. and Costa, R.H. (1997). The winged helix transcription factor HFH-4 is expressed during choroid plexus epithelial development in the mouse embryo. Proc. Natl. Acad. Sci. U. S. A. 94, 3094-3099.
Liu, M., Guan, Z., Shen, Q., Lalor, P., Fitzgerald, U., O'brien, T., et al., 2016. Ulk4 Is essential for ciliogenesis and CSF flow. J. Neurosci. 36, 7589-7600.
Milara, J., Armengot, M., Bañuls, P., Tenor, H., Beume, R., Artigues, E., et al. (2012). Roflumilast N-oxide, a PDE4 inhibitor, improves cilia motility and ciliated human bronchial epithelial cells compromised by cigarette smoke in vitro. Brit. J. Pharmacol. 166, 2243-2262.
Polosa, R., Emma, R., Cibella, F., Caruso, M., Conte, G., Benfatto, F., et al. (2021). Impact of exclusive e-cigarettes and heated tobacco products use on muco-ciliary clearance. Ther. Adv. Chronic Dis. 12, 20406223211035267-20406223211035267.
Rodrigues-Moreira, S., Moreno, S.G., Ghinatti, G., Lewandowski, D., Hoffschir, F., Ferri, F., et al. (2017). Low-Dose Irradiation Promotes Persistent Oxidative Stress and Decreases Self-Renewal in Hematopoietic Stem Cells. Cell Rep. 20, 3199-3211.
Schmid, A., Sailland, J., Novak, L., Baumlin, N., Fregien, N. and Salathe, M. (2017). Modulation of Wnt signaling is essential for the differentiation of ciliated epithelial cells in human airways. FEBS Lett. 591, 3493-3506.
Shaykhiev, R., Zuo, W.L., Chao, I., Fukui, T., Witover, B., Brekman, A., et al. (2013). EGF shifts human airway basal cell fate toward a smoking-associated airway epithelial phenotype. Proc. Natl. Acad. Sci. U. S. A. 110, 12102-12107.
Shirazi, A., Mihandoost, E., Ghobadi, G., Mohseni, M. and Ghazi-Khansari, M. (2013). Evaluation of radio-protective effect of melatonin on whole body irradiation induced liver tissue damage. Cell J. 14, 292-297.
Stauber, M., Weidemann, M., Dittrich-Breiholz, O., Lobschat, K., Alten, L., Mai, M., et al. (2017). Identification of FOXJ1 effectors during ciliogenesis in the foetal respiratory epithelium and embryonic left-right organiser of the mouse. Dev. Biol. 423, 170-188.
Stubbs, J.L., Vladar, E.K., Axelrod, J.D. and Kintner, C. (2012). Multicilin promotes centriole assembly and ciliogenesis during multiciliate cell differentiation. Nat. Cell Biol. 14, 140-147.
Tan, F.E., Vladar, E.K., Ma, L., Fuentealba, L.C., Hoh, R., Espinoza, F.H., et al. (2013). Myb promotes centriole amplification and later steps of the multiciliogenesis program. Development 140, 4277-4286.
Valencia-Gattas, M., Conner, G.E. and Fregien, N.L. (2016). Gefitinib, an EGFR Tyrosine Kinase inhibitor, Prevents Smoke-Mediated Ciliated Airway Epithelial Cell Loss and Promotes Their Recovery. PloS ONE 11, e0160216.
Vij, S., Rink, J.C., Ho, H.K., Babu, D., Eitel, M., Narasimhan, V., et al. (2012). Evolutionarily ancient association of the FoxJ1 transcription factor with the motile ciliogenic program. PLoS Genet. 8, e1003019.
Yu, X., Ng, C.P., Habacher, H. and Roy, S. (2008). Foxj1 transcription factors are master regulators of the motile ciliogenic program. Nat. Genet. 40, 1445-1453.
Zhou, F. and Roy, S. (2015). SnapShot: Motile Cilia. Cell 162, 224-224 e221.